A biosynthetic gene cluster
Organism: Micromonospora carbonacea (NCBI taxon 47853)
Biosynthetic class: PKS
Locus: CP058322.1, positions 1361829-1422030
Annotation: completeness complete, quality questionable.

Genes, in cluster order
- rosA (HXZ27_06100, QLD23832.2; 560 aa, + strand): ABC-F type ribosomal protection protein. predicted role: transport
- rosB (HXZ27_06105, QLD28379.2; 264 aa, - strand): thioesterase. predicted role: biosynthetic, additional; domain order Thioesterase
- rosC (HXZ27_06110, QLD23833.1; 410 aa, - strand): cytochrome P450. predicted role: biosynthetic, additional; domains p450
- rosD (HXZ27_06115, QLD23834.1; 402 aa, + strand): cytochrome P450. predicted role: biosynthetic, additional; domains p450
- rosE (HXZ27_06120, QLD23835.2; 4471 aa, + strand): SDR family NAD(P)-dependent oxidoreductase. predicted role: biosynthetic; domain order PKS_KS(Hybrid-KS) - PKS_AT - ACP - PKS_KS(Modular-KS) - PKS_AT - PKS_KR - ACP - PKS_KS(Modular-KS) - PKS_AT - PKS_DH - PKS_KR - ACP - PKS_Docking_Cterm
- rosF (HXZ27_06125, QLD23836.1; 1925 aa, + strand): SDR family NAD(P)-dependent oxidoreductase. predicted role: biosynthetic; domain order PKS_Docking_Nterm - PKS_KS(Modular-KS) - PKS_AT - PKS_DH - PKS_KR - ACP - PKS_Docking_Cterm
- rosG (HXZ27_06130, QLD28380.2; 3747 aa, + strand): SDR family NAD(P)-dependent oxidoreductase. predicted role: biosynthetic; domain order PKS_Docking_Nterm - PKS_KS(Modular-KS) - PKS_AT - PKS_KR - PKS_PP - PKS_KS(Modular-KS) - PKS_AT - PKS_DH - PKS_ER - PKS_KR - PKS_PP - PKS_Docking_Cterm
- rosH (HXZ27_06135, QLD23837.1; 1574 aa, + strand): SDR family NAD(P)-dependent oxidoreductase. predicted role: biosynthetic; domain order PKS_Docking_Nterm - PKS_KS(Modular-KS) - PKS_AT - PKS_KR - PKS_PP - PKS_Docking_Cterm
- rosI (HXZ27_06140, QLD23838.1; 1784 aa, + strand): SDR family NAD(P)-dependent oxidoreductase. predicted role: biosynthetic; domain order PKS_KS(Modular-KS) - PKS_AT - PKS_KR - ACP - Thioesterase
- rosJ (HXZ27_06145, QLD23839.2; 464 aa, + strand): P450-derived glycosyltransferase activator. predicted role: biosynthetic, additional; domains p450
- rosK (HXZ27_06150, QLD23840.2; 429 aa, + strand): activator-dependent family glycosyltransferase. predicted role: biosynthetic, additional; domains MGT
- rosL (HXZ27_06155, QLD23841.2; 240 aa, + strand): class I SAM-dependent methyltransferase. predicted role: biosynthetic, additional
- rosM (HXZ27_06160, QLD28381.2; 452 aa, + strand): crotonyl-CoA carboxylase/reductase. predicted role: biosynthetic, additional; domain order PKS_ER; EC 1.3.1.85
- rosN (HXZ27_06165, QLD23842.1; 667 aa, + strand): helix-turn-helix domain-containing protein
- rosO (HXZ27_06170, QLD23843.1; 403 aa, - strand): transposase
- rosP (HXZ27_06175, QLD23844.1; 481 aa, + strand): GTPase HflX. predicted role: other
- rosQ (HXZ27_06180, QLD23845.1; 408 aa, + strand): dTDP-4-dehydro-6-deoxyglucose aminotransferase. predicted role: biosynthetic, additional; domain order Aminotran_1_2
- rosR (HXZ27_06185, QLD23846.2; 488 aa, + strand): dTDP-4-amino-4,6-dideoxy-D-glucose ammonia-lyase. EC 4.3.1.30
- rosS (HXZ27_06190, QLD23847.1; 277 aa, + strand): 23S ribosomal RNA methyltransferase Erm. predicted role: resistance

References: doi:10.1039/C3972001270A, doi:10.1128/aac.9.2.350

This cluster makes rosamicin (MIBiG BGC0002086).

Compounds
- rosamicin: C31H51NO9, 581.3564 Da; SMILES CC[C@H]1OC(=O)C[C@@H](O)[C@H](C)[C@@H](O[C@@H]2O[C@H](C)C[C@H](N(C)C)[C@H]2O)[C@@H](CC=O)C[C@@H](C)C(=O)/C=C/[C@]2(C)O[C@H]2[C@@H]1C; bioactivity: Antibiotic (antibacterial); structure evidence: Mass spectrometry [doi:10.1039/C3972001270A]; database ids pubchem:6537204, npatlas:NPA004259